Eno2 (MGI:MGI:95394)
Organism: Mus musculus
Type: Gene Ontology causal activity model

Other statements:
- Eno2 (located in cytoplasm) [PMID 9758704]
- Eno2 (located in intracellular anatomical structure (part of brain)) [PMID 9671661]
- Eno2 (located in neuronal cell body (part of retinal cone cell)) [PMID 9364238]
- Eno2 (located in perikaryon (part of neuron)) [PMID 9671661]
- Eno2 (located in photoreceptor inner segment (part of retinal cone cell)) [PMID 9364238]